EC 2.5.1.29: geranylgeranyl diphosphate synthase (BRENDA) (part 7 of 8)
Reaction: (2E,6E)-farnesyl diphosphate + isopentenyl diphosphate = diphosphate + geranylgeranyl diphosphate

Protein in Nasutitermes takasagoensis: NtGGPPS1 (A1IIV8), NtGGPPS1 (A1IIV9), NtGGPPS1 (A1IIW0) (NtGGPPS1 (A1IIV8): gene GGPPS1, isozyme A; gene Nts19-1, or GGPPS1, three splicing variant isozymes A, B, and C; NtGGPPS1 (A1IIV9): gene GGPPS1, isozyme B; gene Nts19-1, or GGPPS1, three splicing variant isozymes A, B, and C; NtGGPPS1 (A1IIW0): gene GGPPS1, isozyme C; gene Nts19-1, or GGPPS1, three splicing variant isozymes A, B, and C) [Hojo 2007]
Natural substrates and products in Nasutitermes takasagoensis: GGPPS1 is involved in the biosynthesis of defence secretion [Hojo 2007]; GGPPS1 is involved in the biosynthesis of defence secretion, terpene biosynthetic pathway in termite soldiers, overview [Hojo 2007]; trans,trans-farnesyl diphosphate + isopentenyl diphosphate -> diphosphate + geranylgeranyl diphosphate [Hojo 2007]
Source tissue in Nasutitermes takasagoensis: frontal gland (epidermal secretory cells) [Hojo 2007]; frontal gland (of the frontal gland) [Hojo 2007]; head [Hojo 2007]; tissue distribution, overview [Hojo 2007]
Cloning in Nasutitermes takasagoensis: gene GGPPS1, splicing variant isozyme A, DNA and amino acid sequence determination and analysis, sequence comparisons [Hojo 2007]; gene GGPPS1, splicing variant isozyme B, DNA and amino acid sequence determination and analysis, sequence comparisons [Hojo 2007]
Names used in Nasutitermes takasagoensis: geranylgeranyl diphosphate synthase [Hojo 2007]; GGPP synthase [Hojo 2007]

Protein in Salvia miltiorrhiza: D7F2D7 [Kai 2010]
Function in Salvia miltiorrhiza: metabolism (role of SmGGPPS involved in the tanshinones biosynthesis pathway, overview) [Kai 2010]; physiological function (geranylgeranyl diphosphate synthase catalyzes the biosynthesis of geranylgeranyl diphosphate, which is a key precursor for diterpenes including tanshinone. SmGGPPS is elicitor-responsive) [Kai 2010]
Expression in Salvia miltiorrhiza: down-regulated (expression of SmGGPPS is inhibited by methyl jasmonate) [Kai 2010]; up-regulated (expression of SmGGPPS is up-regulated by salicylic acid in leaves) [Kai 2010]
Source tissue in Salvia miltiorrhiza: leaf [Kai 2010]; semi-quantitative one-step reverse transcriptase PCR tissue expression analysis, overview [Kai 2010]; root [Kai 2010]; seedling [Kai 2010]; stem (low expression level) [Kai 2010]
Cloning in Salvia miltiorrhiza: SmGGPPS, DNA and amino acid sequence determination and analysis, sequence comparison, semi-quantitative one-step RT-PCR expression analysis, expression in Escherichia coli strains BL21(DE3) and D5alpha [Kai 2010]
Names used in Salvia miltiorrhiza: GGPPS [Kai 2010]

Protein in Phycomyces blakesleeanus: studied in [Lütke Brinkhaus 1988]
Natural substrates and products in Phycomyces blakesleeanus: (E,E)-farnesyl diphosphate + isopentenyl diphosphate -> geranylgeranyl diphosphate + diphosphate (preferred allylic substrate) [Lütke Brinkhaus 1988]; dimethylallyl diphosphate + 3 isopentenyl diphosphate -> geranylgeranyl diphosphate + 3 diphosphate (less than 5% of the activity with farnesyl diphosphate) [Lütke Brinkhaus 1988]; geranyl diphosphate + 2 isopentenyl diphosphate -> geranylgeranyl diphosphate + 2 diphosphate (less than 5% of the activity with farnesyl diphosphate) [Lütke Brinkhaus 1988]
KM in Phycomyces blakesleeanus: 0.009 mM for isopentenyl diphosphate [Lütke Brinkhaus 1988]; 0.06 mM for farnesyl diphosphate [Lütke Brinkhaus 1988]
Specific activity in Phycomyces blakesleeanus: 0.3 µmol/min/mg [Lütke Brinkhaus 1988]
Subunits in Phycomyces blakesleeanus: dimer (2 * 30000, the native enzyme consists of 2 identical subunits with a tendency to dissociate, SDS-PAGE) [Lütke Brinkhaus 1988]
Molecular weight in Phycomyces blakesleeanus: 30000 Da (2 * 30000, the native enzyme consists of 2 identical subunits with a tendency to dissociate, SDS-PAGE) [Lütke Brinkhaus 1988]; 60000 Da (gel filtration, enzyme consists of 2 identical subunits of 30000 Da with a tendency to dissociate) [Lütke Brinkhaus 1988]
Purification in Phycomyces blakesleeanus: polyethylene glycol, DE-52 cellulose, DEAE Trisacryl-M, Reactive blue 4-agarose, Reactive red 120-agarose [Lütke Brinkhaus 1988]

Protein in Croton stellatopilosus: studied in [Sitthithaworn 2010]
Function in Croton stellatopilosus: physiological function (influence on plaunotol biosynthesis) [Sitthithaworn 2010]
Expression in Croton stellatopilosus: down-regulated (decreasing transcript levels in leafs fully expanded, low expression level in nonphotosynthetic tissues like root) [Sitthithaworn 2010]; up-regulated (high transcript levels in the shoot, increasing transcript levels during leaf development, highest expression in young leaves prior to full) [Sitthithaworn 2010]
Localisation in Croton stellatopilosus: chloroplast (enzyme is active together with 1-deoxy-D-xylulose 5-phosphate synthase and 2C-methyl-D-erythritol 4-phosphate synthase in young leaves prior to full expansion when plaunotol is synthesised from the 1-deoxy-D-xylulose 5-phosphate precursor in chloroplasts) [Sitthithaworn 2010]
Source tissue in Croton stellatopilosus: leaf [Sitthithaworn 2010]; leaf (enzyme is active together with 1-deoxy-D-xylulose 5-phosphate synthase and 2C-methyl-D-erythritol 4-phosphate synthase in young leaves prior to full expansion when plaunotol is synthesised from the 1-deoxy-D-xylulose 5-phosphate precursor in chloroplasts) [Sitthithaworn 2010]; root [Sitthithaworn 2010]; shoot [Sitthithaworn 2010]
Names used in Croton stellatopilosus: geranylgeranyl diphosphate synthase [Sitthithaworn 2010]; GGPPS [Sitthithaworn 2010]

Protein in Ipomoea batatas: G8XQT1 (cv. Nongdafu 14, gene IbGGPS) [Chen 2015]
Function in Ipomoea batatas: physiological function (the formation of geranylgeranyl diphosphate is a key step in biosynthetic pathway of carotenoids and many other terpenes. This step is catalyzed by geranylgeranyl diphosphate synthase. Expression of enzyme-encoding gene IbGGPS is likely associated with carotenoid profiles in storage roots. Sweet potato geranylgeranyl pyrophosphate synthase gene IbGGPS increases carotenoid content and enhances osmotic stress tolerance in Arabidopsis thaliana) [Chen 2015]
Localisation in Ipomoea batatas: chloroplast [Chen 2015]; plasma membrane [Chen 2015]
Source tissue in Ipomoea batatas: analysis of enzyme expression tissue distribution by quantitative real-time PCR [Chen 2015]; storage root [Chen 2015]
Variants in Ipomoea batatas: expression of the sweetpotato geranylgeranyl pyrophosphate synthase gene IbGGPS in Arabidopsis thaliana increases carotenoid content and enhances osmotic stress tolerance in the transgenic plants. Transgenic seedlings grow significantly longer roots compared to wild-type. Quantitative RT-PCR analysis shows altered expressions of several genes involved in the carotenoid biosynthesis in transgenic plants [Chen 2015]
Cloning in Ipomoea batatas: gene IbGGPS, sequence comparisons, transient expression of the GFP-tagged enzyme in specific areas of the plasma membrane of epidermal cells of onion Allium sp. and in chloroplasts of leaves of Nicotiana benthaminana. The coding region of IbGGPS is cloned into a binary vector under the control of 35S promoter and then transformed into Arabidopsis thaliana ecotype Columbia-0 to obtain transgenic plants. Transformations are made using Agrobacterium tumefaciens strain EHA105, semi- and quantitative real-time PCR expression analysis [Chen 2015]
Names used in Ipomoea batatas: geranylgeranyl pyrophosphate synthase [Chen 2015]; GGPS [Chen 2015]; IbGGPS [Chen 2015]

Protein in Archaeoglobus fulgidus: gps (Q9V305) [Wang 1999]
Natural substrates and products in Archaeoglobus fulgidus: (2E,6E)-farnesyl diphosphate + isopentenyl diphosphate -> geranylgeranyl diphosphate + diphosphate [Wang 1999]; dimethylallyl diphosphate + 3 isopentenyl diphosphate -> geranylgeranyl diphosphate + diphosphate [Wang 1999]; geranyl diphosphate + 2 isopentenyl diphosphate -> geranylgeranyl diphosphate + diphosphate [Wang 1999]
Temperature range in Archaeoglobus fulgidus: 37 °C (the enzyme maintains significant activity at 37°C) [Wang 1999]
Cloning in Archaeoglobus fulgidus: to engineer a host that has the capability to supply geranylgeranyl diphosphate, a common precursor of isoprenoids, isopentenyl diphosphate isomerase (encoded by idi) from Escherichia coli and geranylgeranyl diphosphate synthase (encoded by gps) from Archaeoglobus fulgidus are cloned and overexpressed. The latter was shown to be a multifunctional enzyme converting dimethylallyl diphosphate to geranylgeranyl diphosphate. These two genes and the gene cluster (crtBIYZW) of the marine bacterium Agrobacterium aurantiacum are introduced into Escherichia coli to produce astaxanthin, an orange pigment and antioxidant. The metabolically engineered strain produces astaxanthin at a very high rate [Wang 1999]
Application in Archaeoglobus fulgidus: biotechnology (reconstruction of the isoprenoid pathway in Escherichia coli. To engineer a host that has the capability to supply geranylgeranyl diphosphate, a common precursor of isoprenoids, isopentenyl diphosphate isomerase (encoded by idi) from Escherichia coli and geranylgeranyl diphosphate synthase (encoded by gps) from Archaeoglobus fulgidus are cloned and overexpressed. The latter is shown to be a multifunctional enzyme converting dimethylallyl diphosphate to geranylgeranyl diphosphate. These two genes and the gene cluster (crtBIYZW) of the marine bacterium Agrobacterium aurantiacum are introduced into Escherichia coli to produce astaxanthin, an orange pigment and antioxidant. The metabolically engineered strain produces astaxanthin at a very high rate) [Wang 1999]; synthesis (to engineer a host that has the capability to supply geranylgeranyl diphosphate, a common precursor of isoprenoids, isopentenyl diphosphate isomerase (encoded by idi) from Escherichia coli and geranylgeranyl diphosphate synthase (encoded by gps) from Archaeoglobus fulgidus are cloned and overexpressed. The latter is shown to be a multifunctional enzyme converting dimethylallyl diphosphate to geranylgeranyl diphosphate. These two genes and the gene cluster (crtBIYZW) of the marine bacterium Agrobacterium aurantiacum are introduced into Escherichia coli to produce astaxanthin, an orange pigment and antioxidant. The metabolically engineered strain produces astaxanthin at a very high rate) [Wang 1999]
Names used in Archaeoglobus fulgidus: GGPP synthase [Wang 1999]; gps [Wang 1999]

Protein in Catharanthus roseus: GGPS1 (Q42698) [Thabet 2012]
Natural substrates and products in Catharanthus roseus: (2E,6E)-farnesyl diphosphate + isopentenyl diphosphate -> diphosphate + geranylgeranyl diphosphate [Thabet 2012]; the enzyme geranylgeranyl diphosphate synthase from Catharanthus roseus catalyses the formation of geranylgeranyl diphosphate from isopentenyl diphosphate and dimethylallyl diphosphate via three successive condensation reactions, exhibiting the activities of EC 2.5.1.1, EC 2.5.1.10, and EC 2.5.1.29 [Thabet 2012]
Function in Catharanthus roseus: evolution (the enzyme from Catharanthus roseus is a plant type II GGPS belonging to the short-chain prenyltransferase subfamily) [Thabet 2012]; metabolism (the enzyme geranylgeranyl diphosphate synthase from Catharanthus roseus catalyses the formation of geranylgeranyl diphosphate from isopentenyl diphosphate and dimethylallyl diphosphate via three successive condensation reactions, exhibiting the activities of EC 2.5.1.1, EC 2.5.1.10, and EC 2.5.1.29) [Thabet 2012]
Localisation in Catharanthus roseus: chloroplast (the type II GGPS carries an N-terminal transit peptide allowing plastid import and stroma/stromules localization of the protein) [Thabet 2012]
Source tissue in Catharanthus roseus: cell suspension culture (cell line C20D) [Thabet 2012]
Subunits in Catharanthus roseus: x * 41600, about, sequence calculation [Thabet 2012]
Molecular weight in Catharanthus roseus: 41600 Da (x * 41600, about, sequence calculation) [Thabet 2012]
Cloning in Catharanthus roseus: DNA and amino acid sequence determination and analysis, expression in Escherichia coli strain BL21(DE3), functional complementation of the carotenogenic crt gene cluster in Escherichia coli, YFP-tagged GGPPS expression in Catharanthus roseus cell culture [Thabet 2012]

Protein in Helianthus annuus: ggps (O81099) (gene ggpS) [Tata 2016]
Function in Helianthus annuus: HaGGPS expression alters gibberellin levels in transgenic tobacco lines [Tata 2016]; physiological function (geranylgeranyl pyrophosphate synthase is a key enzyme for a structurally diverse class of isoprenoid biosynthetic metabolites including gibberellins, carotenoids, chlorophylls and rubber) [Tata 2016]
Localisation in Helianthus annuus: chloroplast [Tata 2016]
Source tissue in Helianthus annuus: leaf [Tata 2016]
Variants in Helianthus annuus: transgenic tobacco plants expressing heterologous GGPS from Helianthus annuus show remarkably enhanced growth (an increase in shoot and root biomass and height), early flowering, increased number of seed pods and greater seed yield compared with control or wild-type plants. HaGGPS expression in transgenic tobacco enhances root growth. The gibberellin levels in HaGGPS-transgenic plants are higher than those in control plants, indicating that the observed phenotype may result from increased gibberellin content. No phenotypic defects in the transgenic plants. Enhanced growth in HaGGPS-transgenic Arabidopsis thaliana and Taraxacum brevicorniculatum plants [Tata 2016]
Cloning in Helianthus annuus: gene GGPS, recombinant expression of chloroplast-targeted GFP-tagged or untagged GGPS isolated from Helianthus annuus under control of the cauliflower mosaic virus 35S promoter in Nicotiana tabacum cv. xanthi, Arabidopsis thaliana, and Taraxacum brevicorniculatum chloroplasts using Agrobacterium tumefaciens transfection method [Tata 2016]
Application in Helianthus annuus: agriculture (enzyme GGPS expression in crop plants may yield desirable agronomic traits, including enhanced growth of shoots and roots, early flowering, greater numbers of seed pods and/or higher seed yield with potential applications for fast production of plant biomass that provides commercially valuable biomaterials or bioenergy) [Tata 2016]
Names used in Helianthus annuus: geranylgeranyl pyrophosphate synthase [Tata 2016]; GGPS [Tata 2016]

Protein in Nonlabens dokdonensis: DDD_1788 (L7W5I6) [Kim 2019]
Variants in Nonlabens dokdonensis: H72A (the mutant enzyme shows less than 5% of the activity as compared to wild-type enzyme) [Kim 2019]; N73A (the mutant enzyme shows less than 5% of the activity as compared to wild-type enzyme) [Kim 2019]; R43A (the mutant enzyme shows less than 5% of the activity as compared to wild-type enzyme) [Kim 2019]; R88A (the mutant enzyme shows less than 5% of the activity as compared to wild-type enzyme) [Kim 2019]; R89A (the mutant enzyme shows less than 5% of the activity as compared to wild-type enzyme) [Kim 2019]
Subunits in Nonlabens dokdonensis: hexamer (composed of homodimeric trimer, and the monomeric structure is composed of 15 alpha-helices (a1ea15)) [Kim 2019]
Crystal structure in Nonlabens dokdonensis: hanging-drop vapor-diffusion technique at 20°C. Crystal structure is determined at 2.0 A resolution [Kim 2019]
Names used in Nonlabens dokdonensis: CrtE [Kim 2019]; GGPPS [Kim 2019]

Protein in Penicillium paxilli: studied in [Saikia 2009]
Function in Penicillium paxilli: physiological function (isoform PaxG is required for paxilline biosynthesis) [Saikia 2009]
Localisation in Penicillium paxilli: peroxisome (isform PaxG) [Saikia 2009]
Source tissue in Penicillium paxilli: isoform GgsA, localized to punctuate organelles [Saikia 2009]
Variants in Penicillium paxilli: functional expression in Escherichia coli. A truncated PaxG mutant lacking the C-terminal tripeptide GRV is unable to complement a DeltapaxG mutant [Saikia 2009]; functional expression in Escherichia coli. In the DeltapaxG mutant background ggsA is unable to complement paxilline biosynthesis [Saikia 2009]
Names used in Penicillium paxilli: GgsA [Saikia 2009]; GgsB [Saikia 2009]; PaxG [Saikia 2009]

Protein in Antirrhinum majus: studied in [Orlova 2009]
Substrates and products in Antirrhinum majus: dimethylallyl diphosphate + 3 isopentenyl diphosphate -> geranylgeranyl diphosphate + 3 diphosphate [Orlova 2009]
KM in Antirrhinum majus: 0.0093 mM for isopentenyl diphosphate (heterodimer of geranyl phosphate synthase small subunit of Antirrhinum majus with Nicotiana tabacum geranylgeranyl diphosphate synthase GGPPS1) [Orlova 2009]; 0.0206 mM for isopentenyl diphosphate (heterodimer of geranyl phosphate synthase small subunit of Antirrhinum majus with Nicotiana tabacum geranylgeranyl diphosphate synthase GGPPS1) [Orlova 2009]; 0.029 mM for dimethylallyl diphosphate (heterodimer of geranyl phosphate synthase small subunit of Antirrhinum majus with Nicotiana tabacum geranylgeranyl diphosphate synthase GGPPS2) [Orlova 2009]; 0.0589 mM for dimethylallyl diphosphate (heterodimer of geranyl phosphate synthase small subunit of Antirrhinum majus with Nicotiana tabacum geranylgeranyl diphosphate synthase GGPPS2) [Orlova 2009]
Localisation in Antirrhinum majus: plastid [Orlova 2009]
Variants in Antirrhinum majus: geranyl phosphate synthase small subunit of Antirrhinum majus forms chimeric geranyl phosphate synthases with geranylgeranyl diphosphate synthase GGPPS1 or GGPPS2 in Nicotiana tabacum. The formation of chimeric GPPS in transgenic plants also results in leaf chlorosis, increased light sensitivity, and dwarfism due to decreased levels of chlorophylls, carotenoids, and gibberellins. Transgenic plants have reduced levels of sesquiterpene emission [Orlova 2009]
Subunits in Antirrhinum majus: geranyl phosphate synthase small subunit of Antirrhinum majus forms chimeric geranyl phosphate synthases with geranylgeranyl diphosphate synthase GGPPS1 or GGPPS2 in Nicotiana tabacum [Orlova 2009]

Protein in Humulus lupulus: C4NAM7, C4NAM8 (C4NAM7: small subunit; C4NAM8: large subunit) [Wang 2009b]
Substrates and products in Humulus lupulus: (E,E)-farnesyl diphosphate + isopentenyl diphosphate -> diphosphate + geranylgeranyl diphosphate (heterodimer of small and large subunit) [Wang 2009b]; dimethylallyl diphosphate + 3 isopentenyl diphosphate -> geranylgeranyl diphosphate + diphosphate (heterodimer of small and large subunit) [Wang 2009b]; dimethylallyl diphosphate + isopentenyl diphosphate -> geranyl diphosphate + farnesyl diphosphate + geranylgeranyl diphosphate + diphosphate (large subunit alone) [Wang 2009b]; geranyl diphosphate + 2 isopentenyl diphosphate -> geranylgeranyl diphosphate + diphosphate (heterodimer of small and large subunit) [Wang 2009b]; large subunit alone shows geranyl diphosphate synthase activity, producing geranyl diphosphate, farnesyl diphosphate, and geranylgeranyl diphosphate from dimethylallyl diphosphate and isopentenyl diphosphate in vitro [Wang 2009b]
Source tissue in Humulus lupulus: trichome [Wang 2009b]
Variants in Humulus lupulus: coexpression of both small and large subunits in Escherichia coli yields a heterodimeric enzyme exhibiting altered ratios of GPP and GGPP synthase activities and greatly enhanced catalytic efficiency. The heterodimeric geranyl(geranyl)diphosphate synthase G(G)PPS may be involved in myrcene biosynthesis in hop trichomes. The conserved CxxxC motif, where x can be any hydrophobic amino acid residue, plays a critical role of in physical interactions between the 2 subunits [Wang 2009b]; small subunit alone is inactive. Coexpression of both small and large subunits in Escherichia coli yields a heterodimeric enzyme exhibiting altered ratios of GPP and GGPP synthase activities and greatly enhanced catalytic efficiency. The heterodimeric geranyl(geranyl)diphosphate synthase G(G)PPS may be involved in myrcene biosynthesis in hop trichomes. The conserved CxxxC motif, where x can be any hydrophobic amino acid residue, plays a critical role of in physical interactions between the 2 subunits [Wang 2009b]

Protein in Euglena gracilis: A0A0U5ALI9 (gene crtE) [Kato 2016]
Function in Euglena gracilis: evolution (Euglena gracilis CrtE belongs to a clade that is distinct from groups of algae and higher plants) [Kato 2016]; metabolism (the enzyme catalyzes an early step of carotenoid biosynthesis) [Kato 2016]
Expression in Euglena gracilis: the expression of crtE mRNA is not significantly affected by the various light intensities examined when cells are cultured at 25°C under continuous illumination [Kato 2016]
Localisation in Euglena gracilis: cytosol [Kato 2016]
Cloning in Euglena gracilis: gene crtE, DNA and amino acid sequence determination and analysis, sequence comparison and phylogenetic analysis, quantitative real-time PCR enzyme expression analysis [Kato 2016]
Names used in Euglena gracilis: EgcrtE [Kato 2016]; geranylgeranyl pyrophosphate synthase [Kato 2016]; GGPP synthase [Kato 2016]

Protein in Cistus creticus: ssp. creticus [Pateraki 2008]
Source tissue in Cistus creticus: leaf (maximum expression in trichomes and smallest leaves,CcGGDPS1) [Pateraki 2008]; leaf (maximum expression in trichomes and smallest leaves,CcGGDPS2) [Pateraki 2008]; trichome (maximum expression in trichomes and smallest leaves, CcGGDPS1) [Pateraki 2008]; trichome (maximum expression in trichomes and smallest leaves, CcGGDPS2) [Pateraki 2008]
Cloning in Cistus creticus: expression in Escherichia coli, CcGGDPS1 [Pateraki 2008]
Names used in Cistus creticus: CcGGDPS1 [Pateraki 2008]; CcGGDPS2 [Pateraki 2008]

Protein in Jatropha curcas: GGPPS (D4P8I4) [Lin 2010]
Function in Jatropha curcas: evolution (Jc-GGPPS is a member of the polyprenyltransferases with two highly conserved aspartate-rich motifs, and shows high homology to other plant GGPPSs, phylogenetic analysis, overview. Jc-GGPPS has closer relationship with angiosperm plant GGPPSs) [Lin 2010]; metabolism (GGPP is one of the key precursors in the biosynthesis of biologically significant isoprenoid compounds) [Lin 2010]; GGPPS gene can be a good model to study the regulatory mechanisms controlling phorbol esters accumulation at the transcriptional level [Lin 2010]
Subunits in Jatropha curcas: three-dimensional structure of Jc-GGPPS constructed by the homology-based modeling overview [Lin 2010]
Cloning in Jatropha curcas: DNA and amino acid sequence determination and analysis [Lin 2010]
Names used in Jatropha curcas: GGPP synthase [Lin 2010]; GGPPS [Lin 2010]

Protein in Deinococcus radiodurans: DR_1395 (Q9RUJ1) (gene DR1395) [Liu 2014]
Natural substrates and products in Deinococcus radiodurans: (2E,6E)-farnesyl diphosphate + isopentenyl diphosphate -> diphosphate + geranylgeranyl diphosphate [Liu 2014]
Function in Deinococcus radiodurans: metabolism (the enzyme catalyzes the entrance step in the deinoxanthin biosynthetic pathway) [Liu 2014]; physiological function (the amino acid composition of and around the first aspartate-rich motif of the enzyme is vital for GGPP synthase function. Enzyme DR1395 functions as GGPPS to provide GGPP for the biosynthesis of phytoene and then lycopene) [Liu 2014]
Cloning in Deinococcus radiodurans: gene DR1395, DNA and amino acid sequence determination and analysis, sequence comparison with gene DR0932, recombinant expression in Escherichia coli strain BL21 [Liu 2014]
Names used in Deinococcus radiodurans: DR1395 [Liu 2014]; GGPP synthase [Liu 2014]; GGPPS [Liu 2014]

Protein in Geoglobus acetivorans: GACE_1337 (A0A0A7GEY4) [Petrova 2018]
Natural substrates and products in Geoglobus acetivorans: (2E,6E)-farnesyl diphosphate + isopentenyl diphosphate -> diphosphate + geranylgeranyl diphosphate [Petrova 2018]
Substrates and products in Geoglobus acetivorans: (2E,6E)-farnesyl diphosphate + isopentenyl diphosphate -> diphosphate + geranylgeranyl diphosphate (the enzyme produces geranylgeranyl pyrophosphate as a major product and of farnesyl pyrophosphate in smaller amounts) [Petrova 2018]
Subunits in Geoglobus acetivorans: dimer [Petrova 2018]
Molecular weight in Geoglobus acetivorans: 75000 Da (gel filtration) [Petrova 2018]
Crystal structure in Geoglobus acetivorans: hanging-drop vapor-diffusion at 37°C. The three-dimensional structure of determined by X-ray diffraction to 2.5 A resolution [Petrova 2018]
Cloning in Geoglobus acetivorans: overexpressed in Escherichia coli [Petrova 2018]
Names used in Geoglobus acetivorans: geranylgeranyl pyrophosphate synthase GACE1337 [Petrova 2018]

Protein in Plectranthus barbatus: studied in [Engprasert 2004]
Source tissue in Plectranthus barbatus: leaf (strong expression) [Engprasert 2004]; root (very little expression) [Engprasert 2004]; stem [Engprasert 2004]
Cloning in Plectranthus barbatus: expression in Nicotiana tabacum [Engprasert 2004]
Names used in Plectranthus barbatus: geranylgeranyl pyrophosphate synthase [Engprasert 2004]; GGPP synthase [Engprasert 2004]

Protein in Dunaliella salina: gene DbGGPS [Liang 2015]
Function in Dunaliella salina: evolution (the enzyme is a member of a group of polyprenyltransferases with five conserved domains and two highly conserved aspartate-rich motifs) [Liang 2015]; physiological function (geranylgeranyl diphosphate synthase catalyzes the biosynthesis of geranylgeranyl diphosphate, a key precursor for carotenoid biosynthesis) [Liang 2015]
Subunits in Dunaliella salina: x * 38880, sequence calculation [Liang 2015]
Molecular weight in Dunaliella salina: 38880 Da [Liang 2015]
Cloning in Dunaliella salina: gene DbGGPS, DNA and amino acid sequence determination and analysis [Liang 2015]
Names used in Dunaliella salina: GGPS [Liang 2015]

Protein in Streptomyces melanosporofaciens: C9K1X4 [Kim 2009]
Natural substrates and products in Streptomyces melanosporofaciens: (2E,6E)-farnesyl diphosphate + isopentenyl diphosphate -> diphosphate + geranylgeranyl diphosphate (the enzyme is involved in biosynthesis of cyclooctatin) [Kim 2009]
Substrates and products in Streptomyces melanosporofaciens: (2E,6E)-farnesyl diphosphate + isopentenyl diphosphate -> diphosphate + geranylgeranyl diphosphate [Kim 2009]
Function in Streptomyces melanosporofaciens: metabolism (the enzyme is involved in biosynthesis of cyclooctatin) [Kim 2009]
Cloning in Streptomyces melanosporofaciens: overexpression of the cyclooctatin biosynthetic gene cluster in Escherichia coli [Kim 2009]
Names used in Streptomyces melanosporofaciens: CotB1 [Kim 2009]; GGDP synthase [Kim 2009]

Protein in Ricinus communis: studied in [Laskaris 2000]
Natural substrates and products in Ricinus communis: (E,E)-farnesyl diphosphate + isopentenyl diphosphate -> geranylgeranyl diphosphate + diphosphate (no activity with dimethylallyl diphosphate) [Laskaris 2000]
KM in Ricinus communis: 0.0005 mM for farnesyl diphosphate [Laskaris 2000]; 0.0035 mM for isopentenyl diphosphate [Laskaris 2000]
Source tissue in Ricinus communis: seedling [Laskaris 2000]
Molecular weight in Ricinus communis: 72000 Da (gel filtration) [Laskaris 2000]

References:
[Lütke Brinkhaus 1988] Lütke Brinkhaus, F.; Rilling, H.C. Purification of geranylgeranyl diphosphate synthase from Phycomyces blakesleanus (1988), Arch. Biochem. Biophys., 266, 607-612.
[Laskaris 2000] Laskaris, G.; van der Heijden, R.; Verpoorte, R. Purification and partial characterization of geranylgeranyl diphosphate synthase, from Taxus baccata cell cultures. An enzyme that regulates taxane biosynthesis (2000), Plant Sci., 153, 97-105.
[Engprasert 2004] Engprasert, S.; Taura, F.; Kawamukai, M.; Shoyama, Y. Molecular cloning and functional expression of geranylgeranyl pyrophosphate synthase from Coleus forskohlii Briq (2004), BMC Plant Biol., 4, 18.
[Hojo 2007] Hojo, M.; Matsumoto, T.; Miura, T. Cloning and expression of a geranylgeranyl diphosphate synthase gene: insights into the synthesis of termite defence secretion (2007), Insect Mol. Biol., 16, 121-131.
[Pateraki 2008] Pateraki, I.; Kanellis, A.K. Isolation and functional analysis of two Cistus creticus cDNAs encoding geranylgeranyl diphosphate synthase (2008), Phytochemistry, 69, 1641-1652.
[Sitthithaworn 2010] Sitthithaworn, W.; Wungsintaweekul, J.; Sirisuntipong, T.; Charoonratana, T.; Ebizuka, Y.; De-Eknamkul, W. Cloning and expression of 1-deoxy-d-xylulose 5-phosphate synthase cDNA from Croton stellatopilosus and expression of 2C-methyl-d-erythritol 4-phosphate synthase and geranylgeranyl diphosphate synthase, key enzymes of plaunotol biosynthesis (2010), J. Plant Physiol., 167, 292-300.
[Saikia 2009] Saikia, S.; Scott, B. Functional analysis and subcellular localization of two geranylgeranyl diphosphate synthases from Penicillium paxilli (2009), Mol. Genet. Genomics, 282, 257-271.
[Orlova 2009] Orlova, I.; Nagegowda, D.A.; Kish, C.M.; Gutensohn, M.; Maeda, H.; Varbanova, M.; Fridman, E.; Yamaguchi, S.; Hanada, A.; Kamiya, Y.; Krichevsky, A.; Citovsky, V.; Pichersky, E.; Dudareva, N. The small subunit of snapdragon geranyl diphosphate synthase modifies the chain length specificity of tobacco geranylgeranyl diphosphate synthase in planta (2009), Plant Cell, 21, 4002-4017.
[Wang 2009b] Wang, G.; Dixon, R.A. Heterodimeric geranyl(geranyl)diphosphate synthase from hop (Humulus lupulus) and the evolution of monoterpene biosynthesis (2009), Proc. Natl. Acad. Sci. USA, 106, 9914-9919.
[Lin 2010] Lin, J.; Jin, Y.; Zhou, X.; Wang, J. Molecular cloning and functional analysis of the gene encoding geranylgeranyl diphosphate synthase from Jatropha curcas (2010), Afr. J. Biotechnol., 9, 3342-3351.
[Wang 1999] Wang, C.W.; Oh, M.K.; Liao, J.C. Engineered isoprenoid pathway enhances astaxanthin production in Escherichia coli (1999), Biotechnol. Bioeng., 62, 235-241.
[Kai 2010] Kai, G.; Liao, P.; Zhang, T.; Zhou, W.; Wang, J.; Xu, H.; Liu, Y.; Zhang, L. Characterization, expression profiling, and functional identification of a gene encoding geranylgeranyl diphosphate synthase from Salvia miltiorrhiza (2010), Biotechnol. Bioprocess Eng., 15, 236-245.
[Thabet 2012] Thabet, I.; Gregory Guirimand, G.; Guihur, A.; Lanoue, A.; Courdavault, V.; Papon, N.; Bouzid, S.; Giglioli-Guivarch, N.; Simkin, A.; Clastre, M. Characterization and subcellular localization of geranylgeranyl diphosphate synthase from Catharanthus roseus (2012), Mol. Biol. Rep., 39, 3235-3243.
[Kato 2016] Kato, S.; Takaichi, S.; Ishikawa, T.; Asahina, M.; Takahashi, S.; Shinomura, T. Identification and functional analysis of the geranylgeranyl pyrophosphate synthase gene (crtE) and phytoene synthase gene (crtB) for carotenoid biosynthesis in Euglena gracilis (2016), BMC Plant Biol., 16, 4-4.
[Liang 2015] Liang, M.H.; Liang, Y.J.; Jin, H.H.; Jiang, J.G. Characterization and functional identification of a gene encoding geranylgeranyl diphosphate synthase from Dunaliella bardawil (2015), J. Agric. Food Chem., 63, 7805-7812.
[Liu 2014] Liu, C.; Sun, Z.; Shen, S.; Lin, L.; Li, T.; Tian, B.; Hua, Y. Identification and characterization of the geranylgeranyl diphosphate synthase in Deinococcus radiodurans (2014), Lett. Appl. Microbiol., 58, 219-224.
[Tata 2016] Tata, S.K.; Jung, J.; Kim, Y.H.; Choi, J.Y.; Jung, J.Y.; Lee, I.J.; Shin, J.S.; Ryu, S.B. Heterologous expression of chloroplast-localized geranylgeranyl pyrophosphate synthase confers fast plant growth, early flowering and increased seed yield (2016), Plant Biotechnol. J., 14, 29-39.
[Chen 2015] Chen, W.; He, S.; Liu, D.; Patil, G.B.; Zhai, H.; Wang, F.; Stephenson, T.J.; Wang, Y.; Wang, B.; Valliyodan, B.; Nguyen, H.T.; Liu, Q. A sweetpotato geranylgeranyl pyrophosphate synthase gene, IbGGPS, increases carotenoid content and enhances osmotic stress tolerance in Arabidopsis thaliana (2015), PLoS ONE, 10, e0137623.
[Kim 2009] Kim, S.; Zhao, P.; Igarashi, M.; Sawa, R.; Tomita, T.; Nishiyama, M.; Kuzuyama, T. Cloning and heterologous expression of the cyclooctatin biosynthetic gene cluster afford a diterpene cyclase and two P450 hydroxylases (2009), Chem. Biol., 16, 736-743 .
[Kim 2019] Kim, S.; Kim, E.J.; Park, J.B.; Kim, S.W.; Kim, K.J. Crystal structure of geranylgeranyl pyrophosphate synthase (crtE) from Nonlabens dokdonensis DSW-6 (2019), Biochem. Biophys. Res. Commun., 518, 479-485 .
[Petrova 2018] Petrova, T.E.; Boyko, K.M.; Nikolaeva, A.Y.; Stekhanova, T.N.; Gruzdev, E.V.; Mardanov, A.V.; Stroilov, V.S.; Littlechild, J.A.; Popov, V.O.; Bezsudnova, E.Y. Structural characterization of geranylgeranyl pyrophosphate synthase GACE1337 from the hyperthermophilic archaeon Geoglobus acetivorans (2018), Extremophiles, 22, 877-888 .